2-propylthio-D-beta,gamma-difluoromethylene ATP
Homo sapiens, Comparative Toxicogenomics Database, MeSH C092108

Interactions in context:
- 2-propylthio-D-beta,gamma-difluoromethylene ATP affects the reaction [convulxin results in increased phosphorylation of SYK protein] (PMID 30592962)
